Pathway: AMP biosynthesis via de novo pathway
Organism: Pyrenophora tritici-repentis (strain Pt-1C-BFP) (Wheat tan spot fungus) (Drechslera tritici-repentis)

Class: Purine metabolism

Sub-pathway: AMP from IMP
Step 1 of 2: Adenylosuccinate synthetase, gene PTRG_03373, UniProt B2VXY5, EC 6.3.4.4
  IMP + L-aspartate + GTP = N(6)-(1,2-dicarboxyethyl)-AMP + GDP + phosphate + 2 H(+) [RHEA:15753]
  Cofactors: Mg(2+)
  Location: Cytoplasm
  Evidence for the pathway: by sequence model
